Reaction: N,N-dimethylglycine,5,6,7,8-tetrahydrofolate:oxygen oxidoreductase (demethylating,5,10-methylenetetrahydrofolate-forming)
KEGG reaction R01564

Equation
N,N-Dimethylglycine + Tetrahydrofolate + Oxygen <=> Sarcosine + 5,10-Methylenetetrahydrofolate + Hydrogen peroxide

Compounds
* Oxygen (C00007, O2)
* Hydrogen peroxide (C00027, H2O2)
* Tetrahydrofolate (C00101, C19H23N7O6)
* 5,10-Methylenetetrahydrofolate (C00143, C20H23N7O6)
* Sarcosine (C00213, C3H7NO2)
* N,N-Dimethylglycine (C01026, C4H9NO2)

Substrate-product pairs
* Sarcosine / N,N-Dimethylglycine (RC00181)

Pathways
* Glycine, serine and threonine metabolism (map00260)
* One carbon pool by folate (map00670)
* Metabolic pathways (map01100)

Modules
* Betaine degradation, bacteria, betaine => pyruvate (M00975)

Enzymes
* dimethylglycine oxidase (EC 1.5.3.10)

Orthologs
* dimethylglycine oxidase (dmg, K00309)

Cross-references
* RHEA: 17080
